# CymR regulon

Organism: Staphylococcus carnosus subsp. carnosus TM300
Source: RegPrecise 3
Regulator type: Transcription factor
Regulation mode: repressor
Size: 16 genes in 9 operons
Method: comparative genomics reconstruction; positions are relative to the first gene's start codon

Regulated operons:
- tcyP. Sites: TAAATACGATATATTTACTAAGGATTT at -269 (score 5); TTTTACCTACATAACTACTATTTAAAA at -151 (score 4.3). Genes: tcyP (Sca_0042): L-cystine uptake protein tcyP.
- tcyA-tcyB-tcyC. Site: TTATTCCGATGAGAATGATAAGGATAA at -40 (score 5.4). Genes: tcyA (Sca_1910): L-cystine uptake ABC transporter, L-cystine-binding protein TcyA; tcyB (Sca_1909): L-cystine uptake ABC transporter, permease protein TcyB; tcyC (Sca_1908): L-cystine uptake ABC transporter, ATP-binding protein TcyC.
- SA2080. Site: TTAATCCGAGTGATACACTAAACTTAA at -56 (score 4.4). Genes: SA2080 (Sca_1777): putative acyl-CoA dehydrogenase.
- SA1850. Site: TAAAACTTACTAACATTATCGGAAAAG at -38 (score 4.8). Genes: SA1850 (Sca_1551): putative transporter for thiosulphate.
- luxS. Site: TTATCCCGAGTAAACTTATCAACTTAA at -110 (score 4.7). Genes: luxS (Sca_1637): S-ribosylhomocysteinase.
- mccA-mccB. Site: TAATCCATATCAGTATAGTAGGAATAA at -92 (score 5.6). Genes: mccA (Sca_0086): cystathionine beta-synthase; mccB (Sca_0087): cystathionine gamma-lyase.
- cysK. Site: GATATCCGATGAAATAGCTAAGATATA at -143 (score 4.4). Genes: cysK (Sca_0164): cysteine synthase.
- ytnM-cysD-cysC. Site: TAAATCCTTGTAAACCAATAAGAATAA at -105 (score 5.4). Genes: ytnM (Sca_0062): conserved membrane protein YtnM; cysD (Sca_0063): sulfate adenylyltransferase; cysC (Sca_0064): adenylylsulfate kinase.
- cysJ-cysI-cysG. Sites: TAATTCTTAGTAAACCTATTGGAATTA at -134 (score 5.4); TAATTCCTACTAAAAAACTAAGAATAA at -52 (score 5.9). Genes: cysJ (Sca_0059): sulfite reductase [NADPH] flavoprotein, alpha-component; cysI (Sca_0060): sulfite reductase (NADPH) hemoprotein, beta-component; cysG (Sca_0061): uroporphyrin-III C-methyltransferase.

Biological process: Cysteine metabolism
Effector: O-acetyl-L-serine; CysK, cysteine synthetase
Regulator family: Rrf2
Regulator locus tag: Sca_1238
Regulog: CymR - Staphylococcaceae
